The MDM2-inhibitor Nutlin-3 synergizes with cisplatin to induce p53 dependent tumor cell apoptosis in non-small cell lung cancer
The MDM2-inhibitor Nutlin-3 synergizes with cisplatin to induce p53 dependent tumor cell apoptosis in non-small cell lung cancer. Christophe Deben, et al. Oncotarget. 2015 Sep 8;6(26):22666-22679. PMC4673190, F1

CDDP induces DNA damage by forming DNA cross-links, thereby inducing the activation of ATM/ATR. The latter are able to activate p53 by phosphorylation and the formation of a p53 tetramer, which acts as a transcription factor for among others MDM2 (negative regulation), BAX and PUMA (apoptosis) and p21 (cell cycle arrest). The inhibition of MDM2 by Nutlin-3 results in a high increase in p53 levels in response to CDDP treatment resulting in a synergistic cytotoxic effect.

Possible Homo sapiens genes, matched automatically to the figure's text: ATR, ATM, MDM2, BAX
